Pathway figure: Tumour Stem Cells in Breast Cancer
Paper: Tumour Stem Cells in Breast Cancer. Marina Ibragimova, et al. Int J Mol Sci. 2022 May;23(9):5058. PMC9099719, F2
Candidate Homo sapiens genes, from OCR of the figure and alias matching: TAM, TLR2, CCL2, CXCL12, ATG5, HIF1A, IL6, SELL, CIC, AN
Candidate Mus musculus genes, from OCR of the figure and alias matching: Caf, Tlr2, Csf1, Ccl2, Cxcl12, Atg5, Hif1a, Il6, Sell, Cic

Caption: Ecological behaviour of CSCs, autophagy and entosis. (A) Programming TAM and CAF. Activation of ERK/STAT3 signaling molecules triggers M2 polarization of monocytes in breast tumours []. The recruitment of monocytes from the blood is carried out due to the production of chemokines—CCL2, CCL18, and cytokines CSF1, VEGF, etc., by tumor cells. When polarizing monocytes in M2-TAM CSC, CSF1, HIF1a, TLR2, and other factors are used. []. CAF could promote monocyte recruitment toward cancer cells through CXCL12/CXCR4 pathway []. CAF produces MMPs that degrade the matrix and promote invasion of CSCs. CAFs produce IL17a which stimulates symmetric division of CSCs []. M2-TAMs produce IL4, 10, 13, TGFb, and PGE2, which act on CSCs and stimulate their symmetric division, increasing their population []. Thus, this type of relationship can be seen as a commensalism between TAM, CAF, and CSCs. The interaction between TAM and CSCs is described in detail in the overview []. (B) Heterotypic fusion. Heterotypic fusion cells expressed the tumour marker EpCam and macrophage markers CD163, CD68, CSFR1 and CD66b []. The hybrid cells display EMT with a significant downregulation of E-cad and upregulation of N-cad, Vim and Snail, as well as an obviously increased expression of MMP-2, MMP-9, uPA, and S100A4. The TCF/LEF transcription factor activity of the Wnt/β-catenin pathway and the expression of its downstream target genes including cyclin D1 and c-Myc increased in the hybrid cells []. This type of relationship can be viewed as a symbiosis with the acquisition of new properties that are not characteristic of individual populations. (C) Autophagy. With the induction of autophagy in CSCs, the expression of ATG5-12 LC3B, and BECLIN1, as well as the transcription factors FOXO3A, SOX2, NANOG, and STAT3, which can lead to the induction of the stem phenotype, increased resistance to chemotherapy, EMT, increased migration activity, and survival of dormant cells [,,,]. Under starvation and toxicity, CSCs can also induce autophagy of neighboring microenvironmental cells and non-CSCs, through exposure to ROS, IL6, and HIF1a. In this case, cells produce metabolites that feed CSCs, in particular lactate []. In this case, the behavior of CSCs can be seen as parasitism. (D) Cel-in-Cell. E-cadherin and P-cadherin are key components of the adherent junctions of cells in entosis process []. These molecules bind CSCs and non-CSCs scavenged. Increased RHO–RHO-associated coiled-coil-containing protein kinase (ROCK) and/or diaphanous-related formin 1 (DIA 1)–actomyosin show in losers cells []. CSCs express ezrin, actin, and caveolins, which mediate uptake []. Absorbed cells undergo apoptosis, autophagy, or are destroyed by lysosomal digestion, providing CSCs with nutrients []. In addition, entosis can lead to the formation of aneuploidy in CSCs [], and this may be a rapid mechanism for the formation of new chemoresistant clones during treatment.
